Quantitative Proteomics Analysis Expands the Roles of Lysine Beta-Hydroxybutyrylation Pathway in Response to Environmental Beta-Hydroxybutyrate
Quantitative Proteomics Analysis Expands the Roles of Lysine β-Hydroxybutyrylation Pathway in Response to Environmental β-Hydroxybutyrate. Wanting Hou, et al. Oxid Med Cell Longev. 2022;2022:4592170. PMC8894020, F5

Interaction network of Kbhb and Kac proteome. The blue and red circle represented the proteins with upregulated Kbhb and Kac levels, respectively.

Automatic matches of the figure's words to Homo sapiens gene names (unchecked): ZMYM2, RBPJ, PRDX2, ESD, PALLD, COPB1, NONO, YY1, CHM, TFRC, EEA1, MTCH2, SOD2, VCL, FLNB, ARIH1, CAPN2, PTPN11, HCFC1, ATOX1, FASN, VDAC1, KLHL42, HSPG2, SPCS2, UBA52, RPL29, LOX, COL6A2, THOC1, ZC3H11A, SPC25, EIF4B, RANBP2, MAGOH, GEMIN5, LARP1, CCT5, RPS25, HSPH1, PNPT1, STIP1, MSH2
